leinamycin Z2 (cpd47670) in ModelSEED biochemistry

formula C22H27N2O5S3, charge -1, mass 495.646; SMILES C/C1=C\[C@@H](O)C(=O)/C=C/C=C\c2csc(n2)[C@@H](C)NC(=O)C[C@H](SS)C([C@@H](C)C(=O)[O-])C1; InChIKey MDADYJDEXDXQNK-PKBRPMTESA-M

MetaCyc CPD-25385

Formed in:
- O2 + 2 H+ + 2 Reduced-ferredoxins + leinamycin E <=> H2O + 2 Oxidized-ferredoxins + leinamycin Z2 (rxn58193)
Consumed in:
- H+ + Acceptor + leinamycin Z2 <=> Donor-H2 + 4'-deshydroxyleinamycin (rxn60392)